iECSF_1327: Transport Outer Membrane
Organism: Escherichia coli SE15
1 reaction and 5 genes.

1. Salmochelin S4 Fe III transport via ton system extracellular
   H+ [periplasm] + Salmochelin-S4-Fe-III [extracellular space] => H+ [cytosol] + Salmochelin-S4-Fe-III [periplasm]
   Genes: (ECSF_0524 or ECSF_2037) and (ECSF_1233 and ECSF_2834 and ECSF_2835)

Genes: ECSF_0524, ECSF_2037, ECSF_1233, ECSF_2834, ECSF_2835